Category: MINDY deubiquitinases
Organism: Homo sapiens
Source: HGNC, mainclass

Members (5):
MINDY1, MINDY2, MINDY3, MINDY4, MINDY4B